Organism: Homo sapiens

## Subunits
Actin-like protein 6A (ACTL6A, UniProt O96019). Involved in transcriptional activation and repression of select genes by chromatin remodeling (alteration of DNA-nucleosome topology). Required for maximal ATPase activity of SMARCA4/BRG1/BAF190A and for association of the SMARCA4/BRG1/BAF190A containing remodeling complex BAF with chromatin/nuclear matrix. Belongs to the neural progenitors-specific chromatin remodeling complex (npBAF complex) and is required for the proliferation of neural progenitors. During neural development a switch from a stem/progenitor to a post-mitotic chromatin remodeling mechanism occurs as neurons exit the cell cycle and become committed to their adult state. The transition from proliferating neural stem/progenitor cells to post-mitotic neurons requires a switch in subunit composition of the npBAF and nBAF complexes. As neural progenitors exit mitosis and differentiate into neurons, npBAF complexes which contain ACTL6A/BAF53A and PHF10/BAF45A, are exchanged for homologous alternative ACTL6B/BAF53B and DPF1/BAF45B or DPF3/BAF45C subunits in neuron-specific complexes (nBAF). The npBAF complex is essential for the self-renewal/proliferative capacity of the multipotent neural stem cells. The nBAF complex along with CREST plays a role regulating the activity of genes essential for dendrite growth (By similarity). Component of the NuA4 histone acetyltransferase (HAT) complex which is involved in transcriptional activation of select genes principally by acetylation of nucleosomal histones H4 and H2A. This modification may both alter nucleosome - DNA interactions and promote interaction of the modified histones with other proteins which positively regulate transcription. This complex may be required for the activation of transcriptional programs associated with oncogene and proto-oncogene mediated growth induction, tumor suppressor mediated growth arrest and replicative senescence, apoptosis, and DNA repair. NuA4 may also play a direct role in DNA repair when recruited to sites of DNA damage. Putative core component of the chromatin remodeling INO80 complex which is involved in transcriptional regulation, DNA replication and probably DNA repair.
AT-rich interactive domain-containing protein 2 (ARID2, UniProt Q68CP9). Involved in transcriptional activation and repression of select genes by chromatin remodeling (alteration of DNA-nucleosome topology). Required for the stability of the SWI/SNF chromatin remodeling complex SWI/SNF-B (PBAF). May be involved in targeting the complex to different genes. May be involved in regulating transcriptional activation of cardiac genes.
Protein polybromo-1 (PBRM1, UniProt Q86U86). Involved in transcriptional activation and repression of select genes by chromatin remodeling (alteration of DNA-nucleosome topology). Acts as a negative regulator of cell proliferation.
Transcription activator BRG1 (SMARCA4, UniProt P51532), EC 3.6.4.-. Transcriptional coactivator cooperating with nuclear hormone receptors to potentiate transcriptional activation. Component of the CREST-BRG1 complex, a multiprotein complex that regulates promoter activation by orchestrating a calcium-dependent release of a repressor complex and a recruitment of an activator complex. In resting neurons, transcription of the c-FOS promoter is inhibited by BRG1-dependent recruitment of a phospho-RB1-HDAC repressor complex. Upon calcium influx, RB1 is dephosphorylated by calcineurin, which leads to release of the repressor complex. At the same time, there is increased recruitment of CREBBP to the promoter by a CREST-dependent mechanism, which leads to transcriptional activation. The CREST-BRG1 complex also binds to the NR2B promoter, and activity-dependent induction of NR2B expression involves a release of HDAC1 and recruitment of CREBBP. Belongs to the neural progenitors-specific chromatin remodeling complex (npBAF complex) and the neuron-specific chromatin remodeling complex (nBAF complex). During neural development a switch from a stem/progenitor to a post-mitotic chromatin remodeling mechanism occurs as neurons exit the cell cycle and become committed to their adult state. The transition from proliferating neural stem/progenitor cells to post-mitotic neurons requires a switch in subunit composition of the npBAF and nBAF complexes. As neural progenitors exit mitosis and differentiate into neurons, npBAF complexes which contain ACTL6A/BAF53A and PHF10/BAF45A, are exchanged for homologous alternative ACTL6B/BAF53B and DPF1/BAF45B or DPF3/BAF45C subunits in neuron-specific complexes (nBAF). The npBAF complex is essential for the self-renewal/proliferative capacity of the multipotent neural stem cells. The nBAF complex along with CREST plays a role regulating the activity of genes essential for dendrite growth. SMARCA4/BAF190A may promote neural stem cell self-renewal/proliferation by enhancing Notch-dependent proliferative signals, while concurrently making the neural stem cell insensitive to SHH-dependent differentiating cues (By similarity). Acts as a corepressor of ZEB1 to regulate E-cadherin transcription and is required for induction of epithelial-mesenchymal transition (EMT) by ZEB1.
SWI/SNF-related matrix-associated actin-dependent regulator of chromatin subfamily B member 1 (SMARCB1, UniProt Q12824). Core component of the BAF (hSWI/SNF) complex. This ATP-dependent chromatin-remodeling complex plays important roles in cell proliferation and differentiation, in cellular antiviral activities and inhibition of tumor formation. The BAF complex is able to create a stable, altered form of chromatin that constrains fewer negative supercoils than normal. This change in supercoiling would be due to the conversion of up to one-half of the nucleosomes on polynucleosomal arrays into asymmetric structures, termed altosomes, each composed of 2 histones octamers. Stimulates in vitro the remodeling activity of SMARCA4/BRG1/BAF190A. Involved in activation of CSF1 promoter. Belongs to the neural progenitors-specific chromatin remodeling complex (npBAF complex) and the neuron-specific chromatin remodeling complex (nBAF complex). During neural development a switch from a stem/progenitor to a post-mitotic chromatin remodeling mechanism occurs as neurons exit the cell cycle and become committed to their adult state. The transition from proliferating neural stem/progenitor cells to post-mitotic neurons requires a switch in subunit composition of the npBAF and nBAF complexes. As neural progenitors exit mitosis and differentiate into neurons, npBAF complexes which contain ACTL6A/BAF53A and PHF10/BAF45A, are exchanged for homologous alternative ACTL6B/BAF53B and DPF1/BAF45B or DPF3/BAF45C subunits in neuron-specific complexes (nBAF). The npBAF complex is essential for the self-renewal/proliferative capacity of the multipotent neural stem cells. The nBAF complex along with CREST plays a role regulating the activity of genes essential for dendrite growth (By similarity). Plays a key role in cell-cycle control and causes cell cycle arrest in G0/G1.
SWI/SNF complex subunit SMARCC1 (SMARCC1, UniProt Q92922). Involved in transcriptional activation and repression of select genes by chromatin remodeling (alteration of DNA-nucleosome topology). May stimulate the ATPase activity of the catalytic subunit of the complex. Belongs to the neural progenitors-specific chromatin remodeling complex (npBAF complex) and the neuron-specific chromatin remodeling complex (nBAF complex). During neural development a switch from a stem/progenitor to a post-mitotic chromatin remodeling mechanism occurs as neurons exit the cell cycle and become committed to their adult state. The transition from proliferating neural stem/progenitor cells to post-mitotic neurons requires a switch in subunit composition of the npBAF and nBAF complexes. As neural progenitors exit mitosis and differentiate into neurons, npBAF complexes which contain ACTL6A/BAF53A and PHF10/BAF45A, are exchanged for homologous alternative ACTL6B/BAF53B and DPF1/BAF45B or DPF3/BAF45C subunits in neuron-specific complexes (nBAF). The npBAF complex is essential for the self-renewal/proliferative capacity of the multipotent neural stem cells. The nBAF complex along with CREST plays a role regulating the activity of genes essential for dendrite growth (By similarity).
SWI/SNF complex subunit SMARCC2 (SMARCC2, UniProt Q8TAQ2). Involved in transcriptional activation and repression of select genes by chromatin remodeling (alteration of DNA-nucleosome topology). Can stimulate the ATPase activity of the catalytic subunit of these complexes. May be required for CoREST dependent repression of neuronal specific gene promoters in non-neuronal cells. Belongs to the neural progenitors-specific chromatin remodeling complex (npBAF complex) and the neuron-specific chromatin remodeling complex (nBAF complex). During neural development a switch from a stem/progenitor to a post-mitotic chromatin remodeling mechanism occurs as neurons exit the cell cycle and become committed to their adult state. The transition from proliferating neural stem/progenitor cells to post-mitotic neurons requires a switch in subunit composition of the npBAF and nBAF complexes. As neural progenitors exit mitosis and differentiate into neurons, npBAF complexes which contain ACTL6A/BAF53A and PHF10/BAF45A, are exchanged for homologous alternative ACTL6B/BAF53B and DPF1/BAF45B or DPF3/BAF45C subunits in neuron-specific complexes (nBAF). The npBAF complex is essential for the self-renewal/proliferative capacity of the multipotent neural stem cells. The nBAF complex along with CREST plays a role regulating the activity of genes essential for dendrite growth (By similarity).
SWI/SNF-related matrix-associated actin-dependent regulator of chromatin subfamily D member 1 (SMARCD1, UniProt Q96GM5). Involved in chromatin remodeling. Belongs to the neural progenitors-specific chromatin remodeling complex (npBAF complex) and the neuron-specific chromatin remodeling complex (nBAF complex). During neural development a switch from a stem/progenitor to a post-mitotic chromatin remodeling mechanism occurs as neurons exit the cell cycle and become committed to their adult state. The transition from proliferating neural stem/progenitor cells to post-mitotic neurons requires a switch in subunit composition of the npBAF and nBAF complexes. As neural progenitors exit mitosis and differentiate into neurons, npBAF complexes which contain ACTL6A/BAF53A and PHF10/BAF45A, are exchanged for homologous alternative ACTL6B/BAF53B and DPF1/BAF45B or DPF3/BAF45C subunits in neuron-specific complexes (nBAF). The npBAF complex is essential for the self-renewal/proliferative capacity of the multipotent neural stem cells. The nBAF complex along with CREST plays a role regulating the activity of genes essential for dendrite growth (By similarity). Has a strong influence on vitamin D-mediated transcriptional activity from an enhancer vitamin D receptor element (VDRE). May be a link between mammalian SWI-SNF-like chromatin remodeling complexes and the vitamin D receptor (VDR) heterodimer. Mediates critical interactions between nuclear receptors and the BRG1/SMARCA4 chromatin-remodeling complex for transactivation.
SWI/SNF-related matrix-associated actin-dependent regulator of chromatin subfamily D member 2 (SMARCD2, UniProt Q92925). Involved in transcriptional activation and repression of select genes by chromatin remodeling (alteration of DNA-nucleosome topology).
SWI/SNF-related matrix-associated actin-dependent regulator of chromatin subfamily E member 1 (SMARCE1, UniProt Q969G3). Involved in transcriptional activation and repression of select genes by chromatin remodeling (alteration of DNA-nucleosome topology). Belongs to the neural progenitors-specific chromatin remodeling complex (npBAF complex) and the neuron-specific chromatin remodeling complex (nBAF complex). During neural development a switch from a stem/progenitor to a post-mitotic chromatin remodeling mechanism occurs as neurons exit the cell cycle and become committed to their adult state. The transition from proliferating neural stem/progenitor cells to post-mitotic neurons requires a switch in subunit composition of the npBAF and nBAF complexes. As neural progenitors exit mitosis and differentiate into neurons, npBAF complexes which contain ACTL6A/BAF53A and PHF10/BAF45A, are exchanged for homologous alternative ACTL6B/BAF53B and DPF1/BAF45B or DPF3/BAF45C subunits in neuron-specific complexes (nBAF). The npBAF complex is essential for the self-renewal/proliferative capacity of the multipotent neural stem cells. The nBAF complex along with CREST plays a role regulating the activity of genes essential for dendrite growth (By similarity). Required for the coactivation of estrogen responsive promoters by Swi/Snf complexes and the SRC/p160 family of histone acetyltransferases (HATs). Also specifically interacts with the CoREST corepressor resulting in repression of neuronal specific gene promoters in non-neuronal cells.

Enzyme or complex: PBAF complex (Polybromo- and BAF containing complex) 2